phosphatidylinositol-4-phosphate 3-kinase catalytic subunit type 2 alpha
Class: enzyme
Family: Phosphatidylinositol-4-phosphate 3-kinase family; Phosphatidylinositol kinases
Genes: human PIK3C2A; mouse Pik3c2a; rat Pik3c2a

Ligands:
1. torin 2 (inhibitor, inhibition; pIC50 7.6; human; PMID 21322566)